EC 2.1.1.233: [phosphatase 2A protein]-leucine-carboxy methyltransferase (BRENDA) (part 1 of 2)
Reaction: S-adenosyl-L-methionine + [phosphatase 2A protein]-leucine = S-adenosyl-L-homocysteine + [phosphatase 2A protein]-leucine methyl ester
Class: Transferases > Transferring one-carbon groups > Methyltransferases
Synonyms: C-terminal leucine protein carboxyl methyltransferase-1, LCMT-1, LCMT1, leucine carboxy methyltransferase-1, leucine carboxyl methyltransferase, leucine carboxyl methyltransferase 1, leucine carboxyl methyltransferase-1, leucine carboxylmethyltransferase-1, leucine carboxymethyltransferase 1/phosphatase methylesterase 1, phosphatase 2A protein methyltransferase, PP2A LCMT, PP2A methyltransferase, PP2A-specific methyltransferase, PPM1, Ppm1p, PPMT, protein phosphatase 2A leucine carboxyl methyltransferase, protein phosphatase methyltransferase 1

Tolstykh, T.; Lee, J.; Vafai, S.; Stock, J.B. Carboxyl methylation regulates phosphoprotein phosphatase 2A by controlling the association of regulatory B subunits (2000), EMBO J., 19, 5682-5691.
Organisms: Bos taurus
Substrates and products: S-adenosyl-L-methionine + [phosphatase 2A protein]-leucine -> S-adenosyl-L-homocysteine + [phosphatase 2A protein]-leucine methyl ester
Function: physiological function (methylation by PP2A methyltransferase regulates PP2A phosphatase activity by promoting holoenzyme assembly)
Source tissue: brain
Names used: PP2A methyltransferase; PPMT

Tsai, M.; Cronin, N.; Djordjevic, S. The structure of human leucine carboxyl methyltransferase 1 that regulates protein phosphatase PP2A (2011), Acta Crystallogr. Sect. D, 67, 14-24.
Organisms: Homo sapiens
Substrates and products: S-adenosyl-L-methionine + [phosphatase 2A protein]-leucine -> S-adenosyl-L-homocysteine + [phosphatase 2A protein]-leucine methyl ester (the enzyme LCMT1 methylates the terminal carboxyl group of the leucine 309 residue of protein phosphatase 2A protein)
Crystal structure: in complex with the cofactor S-adenosylmethionine, hanging drop vapor diffusion method
Names used: LCMT1; leucine carboxyl methyltransferase 1

De Baere, I.; Derua, R.; Janssens, V.; Van Hoof, C.; Waelkens, E.; Merlevede, W.; Goris, J. Purification of porcine brain protein phosphatase 2A leucine carboxyl methyltransferase and cloning of the human homologue (1999), Biochemistry, 38, 16539-16547.
Organisms: Homo sapiens, Sus scrofa
Substrates and products: no activity changes are observed upon methylation of dimeric and trimeric phosphatase 2A protein [Homo sapiens, Sus scrofa]; S-adenosyl-L-methionine + [phosphatase 2A protein]-leucine -> S-adenosyl-L-homocysteine + [phosphatase 2A protein]-leucine methyl ester (the enzyme exclusively methylates the carboxyl group of the C-terminal leucine residue of the catalytic subunit of protein phosphatase 2A (Leu309)) [Homo sapiens, Sus scrofa]
Specific activity: 0.0000006 µmol/min/mg (crude extract, at 30°C in 20 mM Tris, 0.5 mM dithiothreitol, pH 7.4) [Sus scrofa]; 0.0046 µmol/min/mg (purified enzyme, at 30°C in 20 mM Tris, 0.5 mM dithiothreitol, pH 7.4) [Sus scrofa]
Source tissue: brain [Sus scrofa]
Subunits: x * 38000, SDS-PAGE [Homo sapiens]; x * 40000, SDS-PAGE [Sus scrofa]; x * 38305, calculated from amino acid sequence [Homo sapiens]
Molecular weight: 38000 Da (x * 38000, SDS-PAGE) [Homo sapiens]; 38305 Da (x * 38305, calculated from amino acid sequence) [Homo sapiens]; 40000 Da (x * 40000, SDS-PAGE) [Sus scrofa]
pI: 5.7 (calculated from amino acid sequence) [Homo sapiens]
Cloning: expressed in Escherichia coli BL21(DE3) pLysS cells [Homo sapiens]
Purification: phenyl Sepharose column chromatography, DEAE cellulose column chromatography, Poros ion exchange column chromatography, DEAE Sephacelcolumn chromatography, and Sephadex G-75 gel filtration [Homo sapiens, Sus scrofa]
Names used: PP2A LCMT [Homo sapiens, Sus scrofa]; protein phosphatase 2A leucine carboxyl methyltransferase [Homo sapiens, Sus scrofa]

Longin, S.; Zwaenepoel, K.; Martens, E.; Louis, J.; Rondelez, E.; Goris, J.; Janssens, V. Spatial control of protein phosphatase 2A (de)methylation (2008), Exp. Cell Res., 314, 68-81.
Organisms: Homo sapiens
Substrates and products: S-adenosyl-L-methionine + [phosphatase 2A protein]-leucine -> S-adenosyl-L-homocysteine + [phosphatase 2A protein]-leucine methyl ester
Localisation: cytoplasm (the enzyme is underrepresented in the nucleus and mainly localized to the cytoplasm, Golgi region and late endosomes); endosome (the enzyme is underrepresented in the nucleus and mainly localized to the cytoplasm, Golgi region and late endosomes); Golgi apparatus (the enzyme is underrepresented in the nucleus and mainly localized to the cytoplasm, Golgi region and late endosomes); nucleus (the enzyme is underrepresented in the nucleus and mainly localized to the cytoplasm, Golgi region and late endosomes)
Cloning: expressed in Escherichia coli BL21(DE3) and HeLa cells
Names used: LCMT1; leucine carboxyl methyltransferase

Xie, H.; Clarke, S. Protein phosphatase 2A is reversibly modified by methyl esterification at its C-terminal leucine residue in bovine brain (1994), J. Biol. Chem., 269, 1981-1984.
Organisms: Bos taurus
Substrates and products: S-adenosyl-L-methionine + [phosphatase 2A protein]-leucine -> S-adenosyl-L-homocysteine + [phosphatase 2A protein]-leucine methyl ester
Localisation: cytosol
Source tissue: brain
Purification: DEAE-cellulose column chromatography and Sephacryl S-200 gel filtration
Names used: C-terminal leucine protein carboxyl methyltransferase-1; LCMT1; leucine carboxy methyltransferase-1

Wei, H.; Ashby, D.; Moreno, C.; Ogris, E.; Yeong, F.; Corbett, A.; Pallas, D. Carboxymethylation of the PP2A catalytic subunit in Saccharomyces cerevisiae is required for efficient interaction with the B-type subunits Cdc55p and Rts1p (2001), J. Biol. Chem., 276, 1570-1577.
Organisms: Saccharomyces cerevisiae
Substrates and products: S-adenosyl-L-methionine + [phosphatase 2A protein]-leucine -> S-adenosyl-L-homocysteine + [phosphatase 2A protein]-leucine methyl ester (the enzyme catalyzes the methylation of the phosphatase 2A protein C subunit carboxyl-terminal leucine)
Function: malfunction (deletion of phosphatase 2A protein methyltransferase PPM1 greatly reduces Cdc55p, Tpd3p, and Rts1p binding and leads to nocodazole sensitivity); physiological function (carboxymethylation of the PP2A catalytic subunit by phosphatase 2A protein methyltransferase PPM1 in Saccharomyces cerevisiae is required for efficient interaction with the B-type subunits Cdc55p and Rts1p)
Names used: phosphatase 2A protein methyltransferase; Ppm1p (major phosphatase 2A protein methyltransferase in Saccharomyces cerevisiae)

Leulliot, N.; Quevillon-Cheruel, S.; Sorel, I.; De La Sierra-Gallay, I.; Collinet, B.; Graille, M.; Blondeau, K.; Bettache, N.; Poupon, A.; Janin, J.; Van Tilbeurgh, H. Structure of protein phosphatase methyltransferase 1 (PPM1), a leucine carboxyl methyltransferase involved in the regulation of protein phosphatase 2A activity (2004), J. Biol. Chem., 279, 8351-8358.
Organisms: Saccharomyces cerevisiae
Protein: PPM1 (Q04081)
Substrates and products: S-adenosyl-L-methionine + [phosphatase 2A protein]-leucine -> S-adenosyl-L-homocysteine + [phosphatase 2A protein]-leucine methyl ester
Cofactors: S-adenosyl-L-methionine (dependent on)
Crystal structure: native protein alone or in complexes with the S-adenosyl-L-methionine methyl donor and the S-adenosyl-L-homocysteine product and inhibitor, hanging drop vapor diffusion method, using 15% (w/v) PEG 8000 and 0.1 M potassium or sodium phosphate, pH 4.6, or 20% (w/v) PEG 8000, 0.1 M sodium acetate, and 0.1 M MES, pH 5.6, or 24% (w/v) PEG 4000, 0.2 M magnesium chloride, and 0.1 M Tris-HCl, pH 8.5
Cloning: expressed in Escherichia coli XL-10 Gold cells
Purification: Ni2+ affinity column chromatography and Superdex 75 gel filtration
Names used: PPM1; protein phosphatase methyltransferase 1

Lee, J.; Pallas, D. Leucine carboxyl methyltransferase-1 is necessary for normal progression through mitosis in mammalian cells (2007), J. Biol. Chem., 282, 30974-30984.
Organisms: Homo sapiens, Mus musculus
Substrates and products: S-adenosyl-L-methionine + [phosphatase 2A protein]-leucine -> S-adenosyl-L-homocysteine + [phosphatase 2A protein]-leucine methyl ester [Mus musculus, Homo sapiens]
Function: malfunction (homozygous gene trap knock-out of leucine carboxyl methyltransferase-1 in mice results in embryonic lethality) [Mus musculus]; malfunction (leucine carboxyl methyltransferase-1 (LCMT-1) knockdown reduces the formation of protein phosphatase 2A heterotrimers containing the Balpha regulatory subunit and, in a subset of the cells, induces apoptosis, characterized by caspase activation, nuclear condensation/fragmentation, and membrane blebbing. LCMT-1 knockdown cells are more sensitive to the spindle-targeting drug nocodazole) [Homo sapiens]; physiological function (leucine carboxyl methyltransferase-1 (LCMT-1) is essential for embryonic development in mice. LCMT-1 is important for spindle checkpoint) [Mus musculus]; physiological function (leucine carboxyl methyltransferase-1 (LCMT-1) is necessary for normal progression through mitosis and cell survival. LCMT-1 is important for spindle checkpoint) [Homo sapiens]
Source tissue: HCT-116 cell [Homo sapiens]; HeLa cell [Homo sapiens]
Names used: LCMT-1 [Mus musculus, Homo sapiens]; leucine carboxy methyltransferase-1 [Mus musculus, Homo sapiens]

Sontag, J.; Nunbhakdi-Craig, V.; Mitterhuber, M.; Ogris, E.; Sontag, E. Regulation of protein phosphatase 2A methylation by LCMT1 and PME-1 plays a critical role in differentiation of neuroblastoma cells (2010), J. Neurochem., 115, 1455-1465.
Organisms: Mus musculus
Substrates and products: S-adenosyl-L-methionine + [phosphatase 2A protein]-leucine -> S-adenosyl-L-homocysteine + [phosphatase 2A protein]-leucine methyl ester
Function: physiological function (regulation of protein phosphatase 2A methylation by leucine carboxy methyltransferase-1 (LCMT1) plays a critical role in differentiation of neuroblastoma cells. Enhanced expression of LCMT1 in cultured N2a neuroblastoma cells induces changes in F-actin organization. Expression of LCMT1 promotes the formation of elongated neurite-like processes)
Source tissue: Neuro-2a cell; neuroblastoma cell
Names used: LCMT1; leucine carboxy methyltransferase-1

Stanevich, V.; Jiang, L.; Satyshur, K.; Li, Y.; Jeffrey, P.; Li, Z.; Menden, P.; Semmelhack, M.; Xing, Y. The structural basis for tight control of PP2A methylation and function by LCMT-1 (2011), Mol. Cell., 41, 331-342.
Organisms: Homo sapiens
Substrates and products: S-adenosyl-L-methionine + [phosphatase 2A protein]-leucine -> S-adenosyl-L-homocysteine + [phosphatase 2A protein]-leucine methyl ester
Function: malfunction (a dominant-negative leucine carboxyl methyltransferase 1 mutant attenuates the cell cycle without causing cell death, likely by inhibiting uncontrolled phosphatase activity); physiological function (the enzyme tightly controls phosphatase 2A protein function, important for the cell cycle and cell survival)
Variants: C36A (the mutant shows about wild type activity); D303R (the mutant shows less than 10% activity compared to the wild type enzyme); E65R (the mutant shows less than 10% activity compared to the wild type enzyme); F237D (the mutant shows less than 10% activity compared to the wild type enzyme); K62E (the mutant shows less than 10% activity compared to the wild type enzyme); N244A (the mutant shows less than 40% activity compared to the wild type enzyme); R236D (the mutant shows about 80% activity compared to the wild type enzyme); R73A (inactive); T29V (the mutant shows about 10% activity compared to the wild type enzyme)
Crystal structure: enzyme in isolation and in complex with phosphatase 2A protein stabilized by a cofactor mimic, hanging drop vapor diffusion method, using 17-19% (w/v) PEG2000 monomethyl ether, 150 mM triethylamine N-oxide, and 5 mM dithiothreitol
Cloning: expressed in Escherichia coli BL21(DE3) cells
Purification: Ni-NTA column chromatography and Source 15S column chromatography
Names used: LCMT-1; leucine carboxyl methyltransferase 1; PP2A-specific methyltransferase

DeGrande, S.; Little, S.; Nixon, D.; Wright, P.; Snyder, J.; Dun, W.; Murphy, N.; Kilic, A.; Higgins, R.; Binkley, P.; Boyden, P.; Carnes, C.; Anderson, M.; Hund, T.; Mohler, P. Molecular mechanisms underlying cardiac protein phosphatase 2A regulation in heart (2013), J. Biol. Chem., 288, 1032-1046.
Organisms: Homo sapiens
Natural substrates and products: S-adenosyl-L-methionine + [phosphatase 2A protein]-leucine309 -> S-adenosyl-L-homocysteine + [phosphatase 2A protein]-leucine309 methyl ester
Cofactors: S-adenosyl-L-methionine
Function: malfunction (decreased phosphatase 2A protein catalytic subunit methylation is linked with decreased LCMT-1 expression causing human heart failure, overview); metabolism (past global read-outs of cellular PP2A activity more appropriately represent the collective activity of numerous individual PP2A holoenzymes, each displaying a specific subcellular localization (dictated by select PP2A regulatory subunits) as well as local specific post-translational catalytic subunit methylation and phosphorylation events that regulate local and rapid holoenzyme assembly/disassembly via leucine carboxymethyltransferase 1/phosphatase methylesterase 1 (LCMT-1/PME-1), PP2A regulation system involving nine different PP2A regulatory subunits (PPP2R2A, PPP2R2B, PPP2R3A, PPP2R4, PPP2R5A, PPP2R5B, PPP2R5C, PPP2R5D, and PPP2R5E) in the heart. LCMT-1 and PME-1 show cell-type and disease-linked expressional regulation, overview)
Source tissue: brain; heart (left ventricular tissue); myocyte
Names used: LCMT-1; leucine carboxymethyltransferase 1/phosphatase methylesterase 1

Longman, M.; Ranieri, A.; Avkiran, M.; Snabaitis, A. Regulation of PP2AC carboxylmethylation and cellular localisation by inhibitory class G-protein coupled receptors in cardiomyocytes (2014), PLoS ONE, 9, e86234.
Organisms: Rattus norvegicus, Rattus norvegicus Wistar
Protein: Lcmt1 (Q6P4Z6) [Rattus norvegicus, Rattus norvegicus Wistar]
Natural substrates and products: S-adenosyl-L-methionine + [phosphatase 2A protein]-leucine309 -> S-adenosyl-L-homocysteine + [phosphatase 2A protein]-leucine309 methyl ester [Rattus norvegicus, Rattus norvegicus Wistar]
Cofactors: S-adenosyl-L-methionine [Rattus norvegicus]
Activators (+): stimulation of Gi-coupled adenosine type 1 receptors with N6-cyclopentyladenosine, and of other Gi-coupled receptors such as muscarinic M2 receptors (stimulated with carbachol) and angiotensin II AT2 receptors (stimulated with CGP42112) in adult rat ventricular myocytes, specifically induces methyltransferase LCMT-1 for PP2AC carboxylmethylation at Leu309 in a concentration-dependent manner. PI3K activity is upregulated in response to adenosine type 1 receptor stimulation [Rattus norvegicus]
Function: physiological function (the enzyme regulates the activity and subcellular localisation of type 2A protein phosphatase, PP2A, by reversible carboxylmethylation of its C-terminal leucine 309 residue. Stimulation of adenosine type 1 receptors induces PP2AC carboxylmethylation via PI3K and alters subcellular distribution in adult rat ventricular myocytes) [Rattus norvegicus]
Localisation: cytoplasm (predominantly) [Rattus norvegicus]
Source tissue: cardiomyocyte (ventricular) [Rattus norvegicus]; heart [Rattus norvegicus]
Names used: LCMT-1 [Rattus norvegicus]; leucine carboxylmethyltransferase-1 [Rattus norvegicus]

Xia, X.; Gholkar, A.; Senese, S.; Torres, J.Z. A LCMT1-PME-1 methylation equilibrium controls mitotic spindle size (2015), Cell Cycle, 14, 1938-1947.
Organisms: Homo sapiens
Function: malfunction (depletion of leucine carboxyl methyltransferase-1, LCMT1, or overexpression of protein phosphatase methylesterase-1, PME-1, lead to long spindles. In contrast, depletion of PME-1, pharmacological inhibition of PME-1 or overexpression of LCMT1 lead to short spindles. Perturbation of the LCMT1-PME-1 methylation equilibrium leads to mitotic arrest, spindle assembly checkpoint activation, defective cell divisions, induction of apoptosis and reduced cell viability, phenotype, overview); physiological function (leucine carboxyl methyltransferase-1, LCMT1, and protein phosphatase methylesterase-1, PME-1, are essential enzymes that regulate the methylation of the protein phosphatase 2A catalytic subunit. The two enzymes have been linked to the regulation of cell growth and proliferation, and a role of LCMT1-PME-1 methylation equilibrium in controlling mitotic spindle size. The LCMT1-PME-1 methylation equilibrium is critical for regulating mitotic spindle size and thereby proper cell division)
Subunits: x * 38000, SDS-PAGE
Molecular weight: 38000 Da (x * 38000, SDS-PAGE)
Names used: LCMT1; leucine carboxyl methyltransferase-1

Sontag, J.M.; Nunbhakdi-Craig, V.; Sontag, E. Leucine carboxyl methyltransferase 1 (LCMT1)-dependent methylation regulates the association of protein phosphatase 2A and Tau protein with plasma membrane microdomains in neuroblastoma cells (2013), J. Biol. Chem., 288, 27396-27405.
Organisms: Homo sapiens
Natural substrates and products: S-adenosyl-L-methionine + [phosphatase 2A protein]-leucine309 -> S-adenosyl-L-homocysteine + [phosphatase 2A protein]-leucine309 methyl ester
Substrates and products: S-adenosyl-L-methionine + [phosphatase 2A protein]-leucine309 -> S-adenosyl-L-homocysteine + [phosphatase 2A protein]-leucine309 methyl ester (absolut specific methylation of Leu309 in the C subunit of phosphatase 2A protein, no activity with Leu309DELTA PPA2 mutant)
Cofactors: S-adenosyl-L-methionine
Function: malfunction (reduced methylation of phosphatase 2A protein through enzyme LCMT1, a major Tau phosphatase, occurs in Alzheimer disease. Altered phosphatase 2A protein and Tau membrane distribution can promote neuronal dysfunction and phospho-Tau pathology in Alzheimer disease. Methylation-incompetent L309DELTA mutant of PP2A C subunit is excluded from membrane rafts. Expression of the inactive LCMT1 mutant inhibits the accumulation of dephosphorylated and total Tau at the plasma membrane, whereas concomitantly enhancing Tau phosphorylation at the Ser422 phospho-epitope. Partial knockdown of LCMT1 in Neuro2a cells is associated with a 42-45% decrease in total amounts of membrane-associated Tau pools relative to controls); physiological function (leucine carboxyl methyltransferase 1-dependent methylation regulates the association of protein phosphatase 2A and Tau protein with plasma membrane microdomains in neuroblastoma cells)
Localisation: plasma membrane (LCMT1 and methylated phosphatase 2A protein are concentrated in rafts, whereas demethylated phosphatase 2A protein and small amounts of PME-1 are preferentially distributed in non-raft membrane microdomains)
Source tissue: brain; neuroblastoma cell
Variants: generation of LCMT1-R71DELTA, a catalytically inactive mutant of LCMT1
Cloning: recombinant expression of HA-tagged enzyme LCMT1 in Neuro-2a cells, coepression with Myc-tagged PME-1
Names used: LCMT1; leucine carboxyl methyltransferase 1

MacKay, K.B.; Tu, Y.; Young, S.G.; Clarke, S.G. Circumventing embryonic lethality with Lcmt1 deficiency: generation of hypomorphic Lcmt1 mice with reduced protein phosphatase 2A methyltransferase expression and defects in insulin signaling (2013), PLoS ONE, 8, e65967.
Organisms: Mus musculus
Natural substrates and products: enzyme LCMT1 is a class 1 S-adenosylmethionine-dependent methyltransferase with PP2A as its only known substrate; S-adenosyl-L-methionine + [phosphatase 2A protein]-leucine309 -> S-adenosyl-L-homocysteine + [phosphatase 2A protein]-leucine309 methyl ester
Substrates and products: peptides mimicking the C-terminal tail of PP2A are not substrates of LCMT1; S-adenosyl-L-methionine + [phosphatase 2A protein]-leucine309 -> S-adenosyl-L-homocysteine + [phosphatase 2A protein]-leucine309 methyl ester (specific for)
Cofactors: S-adenosyl-L-methionine (dependent on)
Function: malfunction (hypomorphic Lcmt1 mice show reduced protein phosphatase 2A methyltransferase expression due to splicing around the insertion, Lcmt1 transcript and LCMT1 protein levels are reduced but not eliminated. LCMT1 activity and methylation of protein phosphatase 2A are reduced in a coordinate fashion, suggesting that LCMT1 is the only PP2A methyltransferase. The mice exhibit an insulin-resistance phenotype. Knockout of Lcmt1 in mice is lethal during embryonic development. Male Lcmt1-/- animals display increased glucose-stimulated insulin secretion, increased insulin resistance, and decreased methylation of phosphatase 2A protein); physiological function (protein phosphatase 2A is the major serine/threonine phosphatase in eukaryotic cells, its assembly is governed by a variety of mechanisms, one of which is carboxyl-terminal methylation of the catalytic subunit by the leucine carboxyl methyltransferase LCMT1. Protein phosphatase 2A is nearly stoichiometrically methylated in the cytosol. Role for this methyltransferase in signaling in insulin-sensitive tissues)
Localisation: cytosol
Source tissue: brain (highest expression level); heart; kidney; liver; muscle
Variants: generation of hypomorphic Lcmt1 mice with reduced protein phosphatase 2A methyltransferase expression and defects in insulin signaling, circumventing embryonic lethality with Lcmt1 deficiency
Subunits: x * 38000, SDS-PAGE
Molecular weight: 38000 Da (x * 38000, SDS-PAGE)
pH optimum: 7.4 (assay at)
Temperature optimum: 37 °C (assay at)
Cloning: gene lcmt1, DNA and amino acid sequence determination and analysis, quantitative expression analysis in wild-type and mutant mice
Names used: LCMT1; leucine carboxyl methyltransferase 1; PP2A methyltransferase

Tian, H.; Lu, Y.; Liu, J.; Liu, W.; Lu, L.; Duan, C.; Gao, G.; Yang, H. Leucine carboxyl methyltransferase downregulation and protein phosphatase methylesterase upregulation contribute toward the inhibition of protein phosphatase 2A by alpha-synuclein (2018), Front. Aging Neurosci., 10, 173 .
Organisms: Mus musculus, Mus musculus C57BL/6N
Protein: Lcmt1 (A0A0U1RNF2) [Mus musculus, Mus musculus C57BL/6N]
Natural substrates and products: S-adenosyl-L-methionine + [phosphatase 2A protein]-leucine -> S-adenosyl-L-homocysteine + [phosphatase 2A protein]-leucine methyl ester [Mus musculus, Mus musculus C57BL/6N]
Cofactors: S-adenosyl-L-methionine [Mus musculus]
Inhibitors (-): alpha-synuclein (alpha-syn, negatively regulates protein phosphatase 2A (PP2A) methylation via LCMT-1 and PME-1, whilst activation of LCMT-1 and inhibition of PME-1 reverses this process) [Mus musculus]
Function: malfunction (alpha-synuclein (alpha-syn) overexpression induces increased alpha-syn phosphorylation at Ser129, and protein phosphatase 2A (PP2A) inhibition, in vitro and in vivo. alpha-Syn overexpression results in PP2A demethylation. This demethylation is mediated via downregulated leucine carboxyl methyltransferase (LCMT-1) expression, and upregulated protein phosphatase methylesterase (PME-1, EC 3.1.1.89) expression. Furthermore, LCMT-1 overexpression, or PME-1 inhibition, reverses alpha-syn-induced increases in alpha-syn phosphorylation and apoptosis) [Mus musculus]; physiological function (LCMT-1 overexpression or protein phosphatase methylesterase (PME-1, EC 3.1.1.89) inhibition protects against alpha-syn-induced protein phosphatase 2A (PP2A) inhibition, and increases in apoptosis of SK-N-SH cells) [Mus musculus]
Expression: down-regulated (alpha-syn overexpression results in PP2A demethylation. This demethylation is mediated via downregulated leucine carboxyl methyltransferase (LCMT-1) expression) [Mus musculus]
Source tissue: cell culture [Mus musculus]; neuron [Mus musculus]
Names used: LCMT-1 [Mus musculus]; leucine carboxyl methyltransferase [Mus musculus]; PME-1 [Mus musculus]; PP2A methyltransferase [Mus musculus]

Hwang, J.; Lee, J.A.; Pallas, D.C. Leucine carboxyl methyltransferase 1 (LCMT-1) methylates protein phosphatase 4 (PP4) and protein phosphatase 6 (PP6) and differentially regulates the stable formation of different PP4 holoenzymes (2016), J. Biol. Chem., 291, 21008-21019 .
Organisms: Mus musculus
Protein: Lcmt1 (A2RTH5)
Natural substrates and products: S-adenosyl-L-methionine + [phosphatase 2A protein]-leucine -> S-adenosyl-L-homocysteine + [phosphatase 2A protein]-leucine methyl ester (LCMT-1 is the major methyltransferase in embryonic fibroblasts for all three PP2A subfamily phosphatases, PP2Ac, PP4c, and PP6c); S-adenosyl-L-methionine + [protein phosphatase 4 catalytic subunit]-leucine -> S-adenosyl-L-homocysteine + [protein phosphatase 4 catalytic subunit]-leucine methyl ester (LCMT-1 is the major methyltransferase in embryonic fibroblasts for all three PP2A subfamily phosphatases, PP2Ac, PP4c, and PP6c); S-adenosyl-L-methionine + [protein phosphatase 6 catalytic subunit]-leucine -> S-adenosyl-L-homocysteine + [protein phosphatase 6 catalytic subunit]-leucine methyl ester (LCMT-1 is the major methyltransferase in embryonic fibroblasts for all three PP2A subfamily phosphatases, PP2Ac, PP4c, and PP6c)
Substrates and products: S-adenosyl-L-methionine + [phosphatase 2A protein]-leucine -> S-adenosyl-L-homocysteine + [phosphatase 2A protein]-leucine methyl ester; S-adenosyl-L-methionine + [protein phosphatase 4 catalytic subunit]-leucine -> S-adenosyl-L-homocysteine + [protein phosphatase 4 catalytic subunit]-leucine methyl ester; S-adenosyl-L-methionine + [protein phosphatase 6 catalytic subunit]-leucine -> S-adenosyl-L-homocysteine + [protein phosphatase 6 catalytic subunit]-leucine methyl ester
Function: malfunction (mouse embryonic fibroblasts derived from LCMT-1 knock-out mouse embryos have reduced levels of PP2A B regulatory subunit and PP4R1 relative to control mouse embryonic fibroblasts, indicating that LCMT-1 is important for maintaining normal levels of these subunits. LCMT-1 homozygous knock-out mouse embryonic fibroblasts exhibit hyperphosphorylation of HDAC3, a reported target of the methylation-dependent PP4R1-PP4c complex); physiological function (the enzyme coordinately regulates the carboxyl methylation of PP2A-related phosphatases and, consequently, their holoenzyme assembly and function)
Source tissue: fibroblast (embryonic)

Nicholls, R.E.; Sontag, J.M.; Zhang, H.; Staniszewski, A.; Yan, S.; Kim, C.Y.; Yim, M.; Woodruff, C.M.; Arning, E.; Wasek, B.; Yin, D.; Bottiglieri, T.; Sontag, E.; Kandel, E.R.; Arancio, O. PP2A methylation controls sensitivity and resistance to beta-amyloid-induced cognitive and electrophysiological impairments (2016), Proc. Natl. Acad. Sci. USA, 113, 3347-3352 .
Organisms: Mus musculus
Protein: Lcmt1 (A2RTH5)
Function: physiological function (generation of transgenic mice that overexpress the leucine carboxylmethyltransferase-1 (LCMT-1). LCMT-1 overexpression protected against behavioral and electrophysiological impairments caused by exogenous Abeta exposure)
Names used: LCMT-1

Palanichamy, K.; Kanji, S.; Gordon, N.; Thirumoorthy, K.; Jacob, J.R.; Litzenberg, K.T.; Patel, D.; Chakravarti, A. NNMT silencing activates tumor suppressor PP2A, inactivates oncogenic STKs, and inhibits tumor forming ability (2017), Clin. Cancer Res., 23, 2325-2334 .
Organisms: Homo sapiens
Protein: LCMT1 (Q9UIC8)
Natural substrates and products: S-adenosyl-L-methionine + [phosphatase 2A protein]-leucine -> S-adenosyl-L-homocysteine + [phosphatase 2A protein]-leucine methyl ester
Cofactors: S-adenosyl-L-methionine
Inhibitors (-): S-adenosyl-L-homocysteine (product inhibition)
IC50: 3 mM for S-adenosyl-L-homocysteine (pH and temperature not specified in the publication)
KM: 0.0018 mM for [phosphatase 2A protein]-leucine (pH and temperature not specified in the publication)
Function: malfunction (increased expression of NNMT selectively affects LCMT1 resulting in lower PP2A activation. Decreased LCMT1 expression or SAH concentration decreases endogenous activated PP2A); metabolism (nicotinamide-N-methyltransferase (NNMT, EC 2.1.1.1) outcompetes leucine carboxyl methyl transferase 1 (LCMT1) for methyl transfer from principal methyl donor SAM in biological systems, because NNMT has a higher affinity for SAM as compared to LCMT1. Inhibiting NNMT increases the availability of methyl groups for LCMT1 to methylate protein phosphatase 2A (PP2A) resulting in the inhibition of oncogenic serine/threonine kinases (STKs, EC 2.7.11.). Even if there are methylated products in the system by LCMT1, which is a O-methylating enzyme, they can potentially be reversed to unmethylated form due to their reversible nature and availability of demethylases such as PME1. In contrast, N-methylating NNMT enzyme product MNA which is stable and acts as methylation sink further favoring methyl transfer by NNMT compared to LCMT1. The NNMT-PME1-LCMT1 signaling axis is one mechanism by which the activity of the MAPK/Akt pathways are maintained in cancer cells); physiological function (methylation of protein phosphatase 2A (PP2A) activates PP2A activity)
Source tissue: carcinoma cell
Names used: LCMT1; leucine carboxyl methyl transferase 1

Park, H.J.; Lee, K.W.; Oh, S.; Yan, R.; Zhang, J.; Beach, T.G.; Adler, C.H.; Voronkov, M.; Braithwaite, S.P.; Stock, J.B.; Mouradian, M.M. Protein phosphatase 2A and its methylation modulating enzymes LCMT-1 and PME-1 are dysregulated in tauopathies of progressive supranuclear palsy and Alzheimer disease (2018), J. Neuropathol. Exp. Neurol., 77, 139-148 .
Organisms: Homo sapiens
Protein: LCMT1 (Q9UIC8)
Natural substrates and products: S-adenosyl-L-methionine + [phosphatase 2A protein]-leucine -> S-adenosyl-L-homocysteine + [phosphatase 2A protein]-leucine methyl ester
Cofactors: S-adenosyl-L-methionine
Function: malfunction (Protein phosphatase 2A and its methylation modulating enzymes LCMT-1 and PME-1 are dysregulated in tauopathies of progressive supranuclear palsy and Alzheimer's disease, pathologic phenotype, overview. Analyses shows a decrease of methyl-PP2A and an increase of demethyl-PP2A with a concomitant reduction in the methyl/demethyl PP2A ratio in both PSP (74%) and AD (76%) brains. This is associated with a decrease in LCMT-1 and an increase in the demethylating enzyme, protein phosphatase methylesterase (PME-1), in both diseases. State of PP2A regulation in tauopathies, overview)
Source tissue: brain (immunohistochemic analysis of LCMT-1 content in human postmortem brain sections, brain from humans with disease, such as progressive supranuclear palsy and Alzheimer's disease, clinical and neuropathological characteristics, overview); frontal lobe
Names used: LCMT-1; leucine carboxyl methyltransferase; PPMT

Creighton, M.T.; Kolton, A.; Kataya, A.R.A.; Maple-Grodem, J.; Averkina, I.O.; Heidari, B.; Lillo, C. Methylation of protein phosphatase 2A - influence of regulators and environmental stress factors (2017), Plant Cell Environ., 40, 2347-2358 .
Organisms: Arabidopsis thaliana, Arabidopsis thaliana Col-0
Protein: LCMT1 (Q8VY08) [Arabidopsis thaliana, Arabidopsis thaliana Col-0]
Natural substrates and products: S-adenosyl-L-methionine + [phosphatase 2A-C protein]-leucine -> S-adenosyl-L-homocysteine + [phosphatase 2A-C protein]-leucine methyl ester [Arabidopsis thaliana, Arabidopsis thaliana Col-0]
Cofactors: S-adenosyl-L-methionine [Arabidopsis thaliana]
Function: malfunction (the lcmt1 knockout mutant possesses essentially only unmethylated PP2A-C, has less dense rosettes, and earlier flowering compared to wild-type plants. Approximately 200 overlapping genes are 2fold upregulated, and 200 overlapping genes are 2fold downregulated in both lcmt1 and pme1 knockout mutants compared to wild-type. Differences between the 2 mutants, 97 genes are 2fold upregulated in pme1 compared with lcmt1, indicating that PME1 acts as a negative regulator for these genes. Arabidopsis thaliana plants with knocked out LCMT1 (sbi1 mutant) are void of methylated PP2A-C and have unmethylated catalytic subunit PP2A-C both in the microsomal and cytosolic fractions) [Arabidopsis thaliana]; metabolism (protein phosphatase 2A catalytic subunit (PP2A-C) has a terminal leucine subjected to methylation, a regulatory mechanism conserved from yeast to mammals and plants. Two enzymes, leucine carboxyl methyltransferase (LCMT-1) and protein phosphatase methylesterase (PME-1, EC 3.1.1.89), methylate and demethylate PP2A-C, respectively, physiological importance of these posttranslational modifications. Regulation, overview. In addition to catalyzing demethylation of PP2A-C, PME1 has a function in stabilizing the PP2A complex, keeping part of the PP2AC pool in an inactive state) [Arabidopsis thaliana]; physiological function (protein phosphatase 2A catalytic subunit (PP2A-C) has a terminal leucine subjected to methylation, a regulatory mechanism conserved from yeast to mammals and plants. Two enzymes, leucine carboxyl methyltransferase (LCMT-1) and protein phosphatase methylesterase (PME-1, EC 3.1.1.89), methylate and demethylate PP2A-C, respectively, physiological importance of these posttranslational modifications. Active LCMT1 methylates all PP2A-C in microsomes) [Arabidopsis thaliana]
Localisation: microsome [Arabidopsis thaliana]
Source tissue: enzyme expression analysis in wild-type and mutant plant organs, overview [Arabidopsis thaliana]; root [Arabidopsis thaliana]; rosette leaf [Arabidopsis thaliana]; seedling [Arabidopsis thaliana]; shoot [Arabidopsis thaliana]
Variants: generation of a knockout lcmt1 mutant sbi1, phenotype, overview. PP2A-C methylation status in wild-type and lcmt1 mutant seedlings under control conditions [Arabidopsis thaliana]
Names used: LCMT-1 [Arabidopsis thaliana]; leucine carboxyl methyltransferase 1 homolog (UniProt) [Arabidopsis thaliana]